# ABCA7
Organism: Homo sapiens
Identifier: Q8IZY2
Protein name: Phospholipid-transporting ATPase ABCA7

Regulation collected from pathway and interaction resources:
- E2F4 (Transcription factor E2F4) regulates transcription of ABCA7 [HTRIdb, PAZAR, ReMap, DoRothEA confidence B; PMID 17531812]
- SREBF2 (Sterol regulatory element-binding protein 2) induces transcription of ABCA7 [ExTRI, NTNU.Curated, ReMap, DoRothEA confidence D; PMID 16788211]

Intercellular roles and location: cell surface, extracellular, intracellular, plasma membrane, plasma membrane transmembrane, transmembrane, transporter